CFHR4
Organism: Homo sapiens
Identifier: Q92496
Protein name: Complement factor H-related protein 4

Regulation collected from pathway and interaction resources:
Binding partners, no direction known: C3 [HPRD, IntAct; PMID 10622723, 20042240, 22518841]; CRP [InnateDB, IntAct, LMPID; PMID 19084272, 20042240, 28533443]

Intercellular roles and location: ecm, secreted